Pathway figure: Tauroursodeoxycholic acid: a potential therapeutic tool in neurodegenerative diseases
Paper: Tauroursodeoxycholic acid: a potential therapeutic tool in neurodegenerative diseases. Kareem Khalaf, et al. Transl Neurodegener. 2022;11:33. PMC9166453, F2
Text mining of the figure suggests these Homo sapiens genes: BID, BAX, SRF, CDC42, ATF2, RHO, MTOR
Text mining of the figure suggests these Mus musculus genes: Bid, Bax, ras, Srf, Cdc42, Atf2, Rho, Mtor

Caption: Schematic drawing of different possible neuroprotective mechanisms exerted by hydrophilic bile acids, with specific reference to the anti-apoptotic effects of TUDCA on different intracellular pathways. Factors and pathways inhibited by TUDCA are shown in red; pathways blocked by TUDCA are shown by a red cross; genes downregulated by TUDCA are shown by a red downward arrow. Proposed mechanisms of action of TUDCA include: inhibition of the intrinsic mitochondrial apoptotic pathway, through reduction of ROS and inactivation of BAX, in turn decreasing cytochrome c release; inhibition of the death receptor in the extrinsic apoptotic pathway, with further block of caspase 3; reduction of ER-mediated stress by decreasing caspase 12 activity and Ca2+ efflux decrease from the ER. TUDCA also inhibits the apoptotic induced pathways MAPK, JNK, PI3K, NF-кB, ERK and p38 [–]. Furthermore, TUDCA is supposed to reduce the expression of genes involved in cell cycle regulation (Cyclin D1), the Apaf-1 apoptotic pathway, and the E2F/p53/BAX, and AP-1 pathways [, ]. Abbreviations: AKT, protein kinase B; AP1, activating Protein-1; Apaf-1, apoptotic protease activating factor-1; ATF2, activating transcription factor 2; BAK, Bcl-2 homologous antagonist killer; BAX, Bcl2-associated X protein; Bcl-2, B-cell lymphoma 2 family of regulator proteins; BID, BH3 interacting-domain death agonist C, cytochrome C; CDC42, cell division control protein 42; E2F-1, E2 promoter binding factor 1; ERK, extracellular signal-regulated kinase; IKK-α, nuclear factor kappa-B kinase subunit alpha; IKK-β, nuclear factor kappa-B kinase subunit beta; IKK-γ, nuclear factor kappa-B kinase subunit gamma; JNK, c-Jun N-terminal kinase; KRAS, Kirsten rat sarcoma viral oncogene; MAPKs, mitogen-activated protein kinase; MOM, mitochondrial outer membrane; mTOR, mammalian target of rapamycin; NF-ĸB, nuclear factor kappa B; P, phosphate; p53, cellular tumour antigen p53; PI3K, phosphoinositide 3-kinases; RAC, Rho family of GTPases; RAS, rat Sarcoma Virus; SRF, serum response factor; tBID, truncated BID; TCF, transcription factor; TLR, Toll-like Receptor; TUDCA, tauroursodeoxycholic acid
